Organism: Homo sapiens
Source: DisGeNet, disease

Members (12):
- AKT1, ALAD, BAP1, CST3, CSTB, CTSL, HES1, MLLT10, NF2, PGR, PTEN, SMO

Category: Sphenoid Wing Meningioma